Automatic matches of the figure's words to Homo sapiens gene names (unchecked): BDNF, AGRP, CHGA, POMC, INSR, MC4R, NGF, NPY, CGA, CPE, ATP6V0A1, CHGB, 107966124, SCG2, SCG3, SORT1

Caption: Regulated secretory pathway of a model neuroendocrine cell. Single nucleotide polymorphisms (SNPs) can affect granule biogenesis and release through these mechanisms: (1) SNPs in the promoter or 3′UTR of granule-associated genes modulate gene expression levels, resulting in altered granule biogenesis, (2) SNPs in the pro-domain of peptides or hormones block their processing and/or sorting into the regulated pathway, (3) SNPs in convertase/peptidase catalytic or regulatory domains reduce enzymatic activity and lead to aberrant propeptide processing, (4) SNPs in the signal peptide and/or sorting domain(s) disrupt regulated secretion, and (5) SNPs that change the processing or sequence of neuropeptides modulate membrane receptor binding affinity. TrkB, tropomyosin-related kinase B receptor; INSR, insulin receptor.
Paper: The Regulated Secretory Pathway and Human Disease: Insights from Gene Variants and Single Nucleotide Polymorphisms. Wei-Jye Lin, et al. Front Endocrinol (Lausanne). 2013;4:96. PMC3734370, F1
Pathway figure: Regulated secretory pathway of a model neuroendocrine cell
